Pathway figure: Therapeutic approaches in Alzheimer's disease: GSK3 Inactivation therapy: Neuroprotective compounds such as curcumin modulates PI3K/Akt/GSK3B pathway, leading to inactivation of tau hyperphosphorylation
Paper: Tau and mTOR: The Hotspots for Multifarious Diseases in Alzheimer's Development. Zeba Mueed, et al. Front Neurosci. 2018;12:1017. PMC6335350, Figure 2
Candidate Homo sapiens genes, from OCR of the figure and alias matching: ALPP, MTOR, SIRT1

Caption: Therapeutic approaches in Alzheimer's disease: GSK3 Inactivation therapy: Neuroprotective compounds such as curcumin modulates PI3K/Akt/GSK3β pathway, leading to inactivation of tau hyperphosphorylation. Rechaperoning therapy: Modulation of HSPGs-Aβ interaction by heparanase; PPIases (Peptidyl-prolylcis/trans isomerases (PPIases) catalyzes the tau and APP from cis to trans forms, perturbing the amylodogenesis of Aβ. Antioxidant and Deacetylation Therapy: Resveratrol activates AMPK pathway which is in turn activates SIRT1, preventing tau from hyperphosphorylation by deacetylation. Hormonal therapy: E2(17β-estradiol) modulates the APP processing by activation of estrogen receptor β; Non-steroidal anti-inflammatory drugs (NSAIDs)/γ-secretase modulators (GSMs) and peroxisome proliferator-activated receptor-gamma (PPARγ) agonists regulate β-secretase by triggering APP through activated immune response. Metal chelating agents (Cloquinol, Cu, Zn, and Fe) are used to prevent the Aβ aggregation and amyloid formation. Cell cycle therapy: Cdk5 inhibitor functions as a neuroprotectant by preventing the proteolysis of p35–p25 pathogenic form. Cholinesterase inhibitor drugs maintain the level of acetylcholine in neuronal cells by inhibiting the enzymes from breakdown of the acetylcholine. Immunotherapy: Active and passive immunization is achieved against AD by using Aβ-42 with an adjuvant and anti-Aβ-42 (Sc-Fv&mAB), respectively. mTOR inhibitors: Rapamycin/rapalogs inhibit mTOR activity which in turn inhibits AD progression by suppressing hyperphosphorylation of tau and by promoting autophagy.
